Reactions and enzymes of one metabolic pathway
1. [HPr protein]-Npi-phospho-L-histidine + ribitol = D-ribitol 5-phosphate + [HPr]-L-histidine
   enzyme:  (EC 2.7.1)
   note: natural substrates, protein
   ids: MetaCyc RXN-23383
2. D-ribitol 5-phosphate + NAD+ = D-ribulose 5-phosphate + NADH + H+
   enzyme: ribitol-5-phosphate 2-dehydrogenase (EC 1.1.1.137)
   note: NADP+ (see R01525); natural substrates
   ids: KEGG R01524; MetaCyc RXN-18411_WOP,RXN-23384; SABIO-RK 1693; BRENDA BR29203_WOP
Gene names in square brackets are Swiss-Prot proteins with that EC number.

Pathway: ribitol degradation II (MetaCyc pathway; reactions matched in BKMS-react)